OptFlux repository model iAC560: *Ubiquinone Biosynthesis
Organism: Leishmania major strain Friedlin
4 reactions and 3 genes.

- 2 Octaprenyl 3 methyl 5 hydroxy 6 methoxy 1 4 benzoquinol + S Adenosyl L methionine → S Adenosyl L homocysteine + H + Ubiquinol 8 in the cytosol. 3-Dimethylubiquinonol 3-methyltransferase (EC 2.1.1.64), encoded by LmjF35.4250.
- 2 Hexaprenyl 6 methoxy 1 4 benzoquinone + S Adenosyl L methionine → 2 Hexaprenyl 3 methyl 6 methoxy 1 4 benzoquinone + S Adenosyl L homocysteine + H in the cytosol. 2-Hexaprenyl-3-methyl synthesis, encoded by LmjF36.5360.
- 2 Hexaprenyl 3 methyl 6 methoxy 1 4 benzoquinone + H + Nicotinamide adenine dinucleotide phosphate reduced + O2 → 2 Hexaprenyl 3 methyl 5 hydroxy 6 methoxy 1 4 benzoquinone + H2O + NADP+ in the mitochondria. 2-Hexaprenyl-3-methyl-5-hydroxy synthesis, mitochondrial, encoded by LmjF29.2350.
- 2 Octaprenyl 6 hydroxyphenol + S Adenosyl L methionine → 2 Octaprenyl 6 methoxyphenol + S Adenosyl L homocysteine + H in the cytosol. R04988 (EC 2.1.1.64), encoded by LmjF35.4250.

Genes: LmjF35.4250, LmjF36.5360, LmjF29.2350